A compound

[Properties]
Formula: C11H10ClN3OS
Exact mass: 267.0233
Mol weight: 267.7346

[Classification]
Pesticides > Pesticides > Fungicides > Amide fungicides

This compound is Tiadinil.
KEGG compound C18550

[Cross-references]
PubChem: 124489224
ChEBI: 81825
